Reaction: Aquacob(III)alamin (MNXM1104280) [side 1] = Aquacob(III)alamin (MNXM1104280) [side 2]
Mass and charge balanced. Transport between compartments.

The same reaction in each source database:
- BiGG: Aquacob(III)alamin [cytosol] = Aquacob(III)alamin [extracellular]
- BiGG: Aquacob(III)alamin [model boundary] = Aquacob(III)alamin [extracellular]

Names: Aquacob(III)alamin uptake; Aquacob(III)alamin exchange

Source identifiers: BiGG AQCOBALt, BiGG EX_aqcobal_e
MetaNetX MNXR95905
